A KEGG ortholog group

## Reactions catalysed
Maleic acid <=> Fumarate (R01087)

## Pathways
Butanoate metabolism (map00650)
Nicotinate and nicotinamide metabolism (map00760)
Metabolic pathways (map01100)
Microbial metabolism in diverse environments (map01120)

## Modules
Nicotinate degradation, nicotinate => fumarate (M00622)

## Functional classification
Enzymes > 5. Isomerases > 5.2  cis-trans-Isomerases > 5.2.1  cis-trans Isomerases (only sub-subclass identified to date) > 5.2.1.1  this ortholog

The ortholog described above: maleate isomerase
KEGG ortholog K01799
Symbol: nicE, maiA
EC: 5.2.1.1

## Cross-references
COG: COG3473
GO: 0050076

## References
Jimenez JI et al. Deciphering the genetic determinants for aerobic nicotinic acid degradation: the nic cluster from Pseudomonas putida KT2440. Proc Natl Acad Sci U S A 105:11329-34 (2008) doi:10.1073/pnas.0802273105
